Relations of Homo sapiens MGAT3-AS1 in Comparative Toxicogenomics Database, through Pathway Commons

MGAT3-AS1 is affected by propofol [PMID 35238236].